hydrogen oxidation III (anaerobic, NADP) in an organism that the file does not name
Subsystem of OptFlux repository model iCyp752, a genome-scale metabolic model of an organism that the file does not name. It holds 1 reaction and 5 genes.
The model file names no subsystems; reactions are grouped by the subsystem or pathway that their identifiers have in BiGG, VMH, KEGG or MetaCyc, so a group may be only a fragment of its pathway.

1. hydrogen:NADP+ oxidoreductase, EC 1.12.1.3
   NADP + H2 -> H+ + NADPH  (cytosol)
   Genes: (PCC8801_0096 and PCC8801_0095) and PCC8801_0097 and PCC8801_0099 and PCC8801_0098

Genes: PCC8801_0096, PCC8801_0095, PCC8801_0097, PCC8801_0099, PCC8801_0098